Reaction: 1,2-Diacyl-sn-glycerol (1-hexadecanoyl,2-(9Z)-octadecenoyl, 16:0/18:1(9Z)) + 1-hexadecanoyl,2-(11Z)-octadecenoyl-sn-glycerol 3-phosphate = Triacylglycerol (16:0/18:1(9Z)/18:1(11Z)) + 1-hexadecanoyl-sn-glycero-3-phosphate
Not balanced or not checked.
Compounds:
- 1,2-Diacyl-sn-glycerol (1-hexadecanoyl,2-(9Z)-octadecenoyl, 16:0/18:1(9Z)) (MNXM145574; biggM:12dgr1601819Z)
- 1-hexadecanoyl,2-(11Z)-octadecenoyl-sn-glycerol 3-phosphate (MNXM145834; biggM:pa16018111Z)
- Triacylglycerol (16:0/18:1(9Z)/18:1(11Z)) (MNXM728755; biggM:tag1601819Z18111Z)
- 1-hexadecanoyl-sn-glycero-3-phosphate (MNXM732965; chebi:57518), C19H37O7P, charge -2, SMILES CCCCCCCCCCCCCCCC(=O)OC[C@@H](O)COP(=O)([O-])[O-]

The same reaction in each source database:
- BiGG: 1-hexadecanoyl-sn-glycerol 3-phosphate + Triacylglycerol (16:0/18:1(9Z)/18:1(11Z)) = 1,2-Diacyl-sn-glycerol (1-hexadecanoyl,2-(9Z)-octadecenoyl, 16:0/18:1(9Z)) + 1-hexadecanoyl,2-(11Z)-octadecenoyl-sn-glycerol 3-phosphate

Names: Phospholipid: diacylglycerol acyltransferase (18:1(11Z))

Source identifiers: BiGG PLDAGAT1601819Z18111Z1
MetaNetX MNXR102912
